Relations between molecules in a Homo sapiens pathway from PANTHER.
Pathway Commons derived these pairs by rule from the database's reactions. Any PMIDs belong to those reactions, and may not test the pair.

- Found in complexes with one another: DNA2, PCNA, POLA1, POLD1, PRIM1, RFC1, RPA2, TOP1 [PMID 9114436, 9279361, 9563011, 11328591, 11968016, 12006500 and 4 more].
- Found in complexes with one another: DNA2, PCNA, POLA1, POLD2, PRIM1, RFC2, RPA2, TOP2A [PMID 9114436, 9279361, 9563011, 11328591, 11968016, 12006500 and 1 more].
- Found in complexes with one another: DNA2, PCNA, POLA1, POLD1, PRIM1, RFC3, RPA2, TOP2B [PMID 12006500, 12171929].
- Found in complexes with one another: DNA2, PCNA, POLA1, POLD1, PRIM1, RFC4, RPA2, TOP1 [PMID 12006500, 12171929].
- Found in complexes with one another: DNA2, PCNA, POLA1, POLD1, PRIM1, RFC5, RPA2, TOP1 [PMID 12006500, 12171929].
- Found in complexes with one another: POLD1, RFC2, TOP2A [PMID 9114436, 9279361, 11968016, 12006500].
- Found in complexes with one another: POLD2, RFC1, TOP1 [PMID 9114436, 9279361, 9563011, 11968016].
- Found in complexes with one another: POLD2, RFC3, TOP2B.
- Found in complexes with one another: POLD2, RFC4, TOP2A.
- Found in complexes with one another: POLD2, RFC5, TOP2A.
- Found in complexes with one another: RFC2, TOP1 [PMID 12006500].
- Found in complexes with one another: RFC3, TOP1.
- Found in complexes with one another: RFC1, TOP2A [PMID 9114436, 9279361, 11968016].
- Found in complexes with one another: RFC3, TOP2A.
- Found in complexes with one another: RFC1, TOP2B.
- Found in complexes with one another: RFC2, TOP2B.
- Found in complexes with one another: RFC4, TOP2B.
- Found in complexes with one another: RFC5, TOP2B.

Genes (15): DNA2, PCNA, POLA1, POLD1, POLD2, PRIM1, RFC1, RFC2, RFC3, RFC4, RFC5, RPA2, TOP1, TOP2A, TOP2B

Pathway: DNA replication